Reaction class: N2a-N2b:*-O1b:C2c-C2c
KEGG reaction class RC00330 (atom-type changes at the reaction centre, the different atoms and the matched atoms)

[Substrate-product pairs]
- L-Arginine / N(omega)-Hydroxyarginine

[Reactions]
- L-Arginine + Oxygen + NADH + H+ <=> N(omega)-Hydroxyarginine + NAD+ + H2O (R10107)
- 2 L-Arginine + 2 Reduced flavodoxin + 2 Oxygen <=> 2 N(omega)-Hydroxyarginine + 2 Oxidized flavodoxin + 2 H2O (R11712)
- L-Arginine + Oxygen + NADPH + H+ <=> N(omega)-Hydroxyarginine + NADP+ + H2O (R00558)
- L-Arginine <=> N(omega)-Hydroxyarginine (R11033)

[Pathways]
- Arginine and proline metabolism (rn00330)
- Biosynthesis of various antibiotics (rn00998)
- Metabolic pathways (rn01100)
- Biosynthesis of secondary metabolites (rn01110)

[Orthologs]
- nitric-oxide synthase, bacterial [EC:1.14.14.47] (K00491)
- nitric-oxide synthase, brain [EC:1.14.13.39] (K13240)
- nitric-oxide synthase, inducible [EC:1.14.13.39] (K13241)
- nitric-oxide synthase, endothelial [EC:1.14.13.39] (K13242)
- nitric-oxide synthase, plant [EC:1.14.13.39] (K13427)
- Nomega-hydroxy-L-arginine synthase [EC:1.14.-.-] (K19741)
